SPO22 (SGD:S000001335)
GO-CAM causal activity model. Organism: Saccharomyces cerevisiae S288C.

Annotated activities:
- SPO22 acts in regulation of synaptonemal complex assembly [PMID 16740482]
- SPO22 acts in positive regulation of protein sumoylation [PMID 23326245]
- SPO22 has no recorded molecular function [GO_REF:0000015]
Other statements:
- SPO22 (located in nucleus) [PMID 24390141]